THJ-2201
Rodentia, Comparative Toxicogenomics Database, MeSH C000628091

THJ-2201 results in decreased expression of protein:
- TP73 (PMID 32872617)

Effects on cell and tissue processes:
- Rimonabant inhibits the reaction [THJ-2201 results in increased neuron differentiation], in Neuroglia, Cell Line, Tumor (PMID 32872617)
- THJ-2201 results in increased neuron differentiation, in Neuroglia, Cell Line, Tumor (PMID 32872617)
- THJ-2201 results in increased neuron projection extension, in Neuroglia, Cell Line, Tumor (PMID 32872617)
- THJ-2201 affects regulation of mitochondrial membrane potential, in Neuroglia, Cell Line, Tumor, Mitochondrial Membranes (PMID 32872617)
